Hierarchy: Transcription Factors (part 2 of 3)
KEGG BRITE hierarchy ko03000

[Eukaryotic type]
    K09336 VSX2, CHX10; visual system homeobox protein 2
    K09337 CRX; cone-rod homeobox protein
    K18491 ESX1; homeobox protein ESX1
    K24199 NOBOX; homeobox protein NOBOX
    K09356 PITX1; paired-like homeodomain transcription factor 1
    K04686 PITX2; paired-like homeodomain transcription factor 2
    K09357 PITX3; paired-like homeodomain transcription factor 3
    K09354 HESX1; homeobox protein expressed in ES cells 1
    K24892 ARGFX; arginine-fifty homeobox
    K24893 DMBX1; diencephalon/mesencephalon homeobox protein 1
    K24894 DPRX; divergent paired-related homeobox
    K24895 DRGX, PRRXL1; dorsal root ganglia homeobox protein
    K24896 DUX; double homeobox protein
    K24897 HOPX; homeodomain-only protein
    K24898 ISX; intestine-specific homeobox
    K24899 LEUTX; leucine-twenty homeobox
    K24900 MIXL1; homeobox protein MIXL1
    K24901 OTP; homeobox protein orthopedia
    K24902 RHOXF1; rhox homeobox family member 1
    K24903 RHOXF2; rhox homeobox family member 2
    K24904 SEBOX; homeobox protein SEBOX
    K24905 TPRX1; tetra-peptide repeat homeobox protein 1
    K09382 PAX1_9; paired box protein 1/9
    K15608 PAX2; paired box protein 2
    K09381 PAX3_7; paired box protein 3/7
    K08032 PAX4; paired box protein 4
    K09383 PAX5; paired box protein 5
    K08031 PAX6; paired box protein 6
    K09293 PAX8; paired box protein 8
  Homeo domain LIM
    K09370 ISL1; insulin gene enhancer protein ISL-1
    K18492 ISL2; insulin gene enhancer protein ISL-2
    K09371 LMX1; LIM homeobox transcription factor 1
    K09372 LHX1; LIM homeobox protein 1
    K09373 LHX2_9; LIM homeobox protein 2/9
    K09374 LHX3_4; LIM homeobox protein 3/4
    K18493 LHX5; LIM homeobox protein 5
    K09375 LHX6_8; LIM homeobox protein 6/8
    K09377 CSRP; cysteine and glycine-rich protein
  Homeo domain POU
    K09363 POU1F, PIT1; POU domain transcription factor, class 1
    K09364 POU2F, OTF; POU domain transcription factor, class 2
    K09365 POU3F, OTF; POU domain transcription factor, class 3
    K09366 POU4F, BRN3; POU domain transcription factor, class 4
    K09367 POU5F; POU domain transcription factor, class 5
    K09368 POU6F; POU domain transcription factor, class 6
    K24884 HDX; highly divergent homeobox
    K08036 TCF1, HNF1A; transcription factor 1, hepatocyte nuclear factor 1-alpha
    K08034 TCF2, HNF1B; transcription factor 2, hepatocyte nuclear factor 1-beta
    K24885 HMBOX1; homeobox-containing protein 1
  Homeo domain SINE
    K15614 SIX1; homeobox protein SIX1
    K19472 SIX2; homeobox protein SIX2
    K19473 SIX3_6, OPTIX; homeobox protein SIX3/6
    K15615 SIX4; homeobox protein SIX4
    K19474 SIX5; homeobox protein SIX5
  Homeo domain ZF
    K09379 ZFHX2; zinc finger homeobox protein 2
    K09378 ZFHX3, ATBF1; zinc finger homeobox protein 3
    K09380 ZFHX4; zinc finger homeobox protein 4
    K09299 ZEB1; zinc finger homeobox protein 1
    K23560 ZEB2; zinc finger homeobox protein 2
    K22591 ADNP; activity-dependent neuroprotector homeobox protein
    K24878 ADNP2; activity-dependent neuroprotector homeobox protein 2
    K24879 ZHX1; zinc fingers and homeoboxes protein 1
    K24880 ZHX2; zinc fingers and homeoboxes protein 2
    K24881 ZHX3; zinc fingers and homeoboxes protein 3
    K24883 HOMEZ; homeobox and leucine zipper protein Homez
    K24882 NANOGNB; NANOG neighbor homeobox
  Homeo domain CUT
    K09313 CUTL; homeobox protein cut-like
    K08026 ONECUT1, HNF6; one cut domain, family member 1 (hepatocyte nuclear factor 6)
    K24170 ONECUT2; one cut domain family member 2
    K24171 ONECUT3; one cut domain family member 3
    K23225 SATB1; DNA-binding protein SATB1
    K23226 SATB2; DNA-binding protein SATB2
  Homeo domain PROS
    K20211 PROX1; prospero homeobox 1
    K20212 PROX2; prospero homeobox 2
  Homeo domain TALE
    K09355 PBX1; pre-B-cell leukemia transcription factor 1
    K15609 PBX2; pre-B-cell leukemia transcription factor 2
    K15610 PBX3; pre-B-cell leukemia transcription factor 3
    K15611 PBX4; pre-B-cell leukemia transcription factor 4
    K15613 MEIS1; homeobox protein Meis1
    K16670 MEIS2; homeobox protein Meis2
    K16671 MEIS3; homeobox protein Meis3
    K19383 TGIF1; homeobox protein TGIF1
    K19553 TGIF2; homeobox protein TGIF2
    K19554 TGIF2L, TGIFL; homeobox protein TGIF2L
    K24889 IRX; iroquois-class homeodomain protein IRX
    K24890 MKX; homeobox protein Mohawk
    K24891 PKNOX; homeobox protein PKNOX
    K16672 HTH; homeobox protein homothorax
    K09359 MATA2; mating-type protein A2
  Homeo domain other
    K22536 DAN, DANR; distal antenna
    K09338 HD-ZIP; homeobox-leucine zipper protein
    K09358 MATA1; mating-type protein A1
    K02646 PHO2; regulatory protein PHO2
    K12411 YOX1, YHP1; homeobox protein YOX1/YHP1
    K09362 K09362; homeo domain only family, other
  Fork head/winged helix developmental regulators
    K08035 FOXA2, HNF3B; forkhead box protein A2, hepatocyte nuclear factor 3-beta
    K09396 FOXC; forkhead box protein C
    K09385 FOXG; forkhead box protein G
    K09407 FOXN; forkhead box protein N
  Fork head/winged helix tissue-specific regulators
    K09387 FOXA1, HNF3A; forkhead box protein A1, hepatocyte nuclear factor 3-alpha
    K08038 FOXA3, HNF3G; forkhead box protein A3, hepatocyte nuclear factor 3-gamma
    K09402 FOXJ1; forkhead box protein J1
  Fork head/winged helix cell cycle-controlling factors, E2F
    K17454 E2F1; transcription factor E2F1
    K09389 E2F2; transcription factor E2F2
    K06620 E2F3; transcription factor E2F3
    K04682 E2F4_5; transcription factor E2F4/5
    K09390 E2F6; transcription factor E2F6
    K09391 E2F7_8; transcription factor E2F7/8
  Fork head/winged helix cell cycle-controlling factors, DP
    K04683 TFDP1; transcription factor Dp-1
    K09392 TFDP2; transcription factor Dp-2
    K09393 TFDP3; transcription factor Dp-3
  Fork head/winged helix other regulators
    K09395 FOXB; forkhead box protein B
    K09397 FOXD; forkhead box protein D
    K09398 FOXE; forkhead box protein E
    K09399 FOXF; forkhead box protein F
    K09400 FOXH; forkhead box protein H
    K09401 FOXI; forkhead box protein I
    K09403 FOXJ2_3; forkhead box protein J2/3
    K09404 FOXK; forkhead box protein K
    K09405 FOXL; forkhead box protein L
    K09406 FOXM; forkhead box protein M
    K07201 FOXO1; forkhead box protein O1
    K09408 FOXO3; forkhead box protein O3
    K12358 FOXO4; forkhead box protein O4
    K17847 FOXO6; forkhead box protein O6
    K23582 FOXP1; forkhead box protein P1
    K09409 FOXP2_4; forkhead box protein P2/4
    K10163 FOXP3, IPEX; forkhead box P3
    K09410 FOXQ, HFH1; forkhead box protein Q
    K26215 FOXR; forkhead box protein R
    K09412 FOXS; forkhead box protein S
    K09411 FOXX; forkhead box protein, other
    K09413 HCM1; forkhead transcription factor HCM1
    K24664 FKH; forkhead protein FKH
  Stork head/winged helix factors
    K28389 STOX; storkhead-box protein
  Heat shock factors
    K09414 HSF1; heat shock transcription factor 1
    K09415 HSF2; heat shock transcription factor 2
    K09416 HSF3; heat shock transcription factor 3
    K09417 HSF4; heat shock transcription factor 4
    K09419 HSFF; heat shock transcription factor, other eukaryote
  Tryptophan clusters Myb, Myb-factors
    K09420 MYB, C-MYB; transcriptional activator Myb
    K09421 MYBL1, A-MYB; myb-related protein A
    K21769 MYBL2, B-MYB; myb-related protein B
    K09422 MYBP; transcription factor MYB, plant
    K23865 MYB30; transcription factor MYB30
    K16166 PAP1, MYB75; transcription factor MYB75
    K12133 LHY; MYB-related transcription factor LHY
    K12134 CCA1; circadian clock associated 1
  Tryptophan clusters Myb, Myb-like factors
    K09453 SNAPC4; snRNA-activating protein complex subunit 4
    K21625 DMTF1, DMP1; cyclin-D-binding Myb-like transcription factor 1
    K28169 MIER1; mesoderm induction early response protein 1
    K28170 MIER2; mesoderm induction early response protein 2
    K28171 MIER3; mesoderm induction early response protein 3
    K28931 CRAMP1, CRM; protein cramped
    K14491 ARR-B; GARP family transcription factor, ARR-B subfamily
    K28172 GLK, PRR2; GARP family transcription factor, GLK subfamily
    K28173 LUX; GARP family transcription factor, LUX subfamily
    K28174 KAN; GARP family transcription factor, KAN subfamily
    K28175 PHR, PHL, MYR; GARP family transcription factor, PHR1 subfamily
    K28176 NIGT1, HHO; GARP family transcription factor, NIGT1 subfamily
    K09423 BAS1; Myb-like DNA-binding protein BAS1
    K09424 REB1; Myb-like DNA-binding protein REB1
    K09425 K09425; Myb-like DNA-binding protein FlbD
    K09426 RAP1; Myb-like DNA-binding protein RAP1
    K09427 ADF1; Adh transcription factor 1
  Tryptophan clusters Ets-type
    K09428 ELF1_2_4; E74-like factor 1/2/4
    K09429 K09429, ELF3; E74-like factor 3
    K17101 ELF5; E74-like factor 5
    K17102 EHF; ETS homologous factor
    K04375 ELK1; ETS domain-containing protein Elk-1
    K09430 ELK3; ETS domain-containing protein Elk-3 (SRF accessory protein 2)
    K04376 ELK4, SAP1; ETS domain-containing protein Elk-4
    K09431 ETV1; ets translocation variant 1
    K09432 ETV2, ER71; ETS translocation variant 2
    K09433 ETV3; ETS translocation variant 3
    K15592 ETV4; ets translocation variant 4
    K15593 ETV5; ets translocation variant 5
    K03211 ETV6_7, yan; ETS translocation variant 6/7
    K09434 ERF; ETS domain-containing transcription factor ERF
    K02678 ETS1, pnt; C-ets-1
    K21932 ETS2; C-ets-2
    K09435 ERG; transcriptional regulator ERG
    K09436 FLI1; friend leukemia integration 1 transcription factor
    K09437 FEV; ETS oncogene family protein FEV
    K09438 SPI1; transcription factor PU.1
    K09439 SPIB; transcription factor Spi-B
    K09440 SPIC; transcription factor Spi-C
    K09441 GABPA; GA-binding protein transcription factor, alpha
    K09442 SPDEF; SAM pointed domain-containing ETS transcription factor
    K09443 K09443; ETS-type family, other
  Tryptophan clusters interferon-regulating factors
    K09444 IRF1; interferon regulatory factor 1
    K10153 IRF2; interferon regulatory factor 2
    K05411 IRF3; interferon regulatory factor 3
    K09445 IRF4; interferon regulatory factor 4
    K09446 IRF5; interferon regulatory factor 5
    K10154 IRF6; interferon regulatory factor 6
    K09447 IRF7; interferon regulatory factor 7
    K10155 IRF8; interferon regulatory factor 8
    K04693 IRF9, ISGF3G, P48; interferon regulatory factor 9
  TEA domain
    K09448 TEAD; transcriptional enhancer factor
  ARID
    K11653 ARID1; AT-rich interactive domain-containing protein 1
    K11765 ARID2; AT-rich interactive domain-containing protein 2
    K25856 ARID3; AT-rich interactive domain-containing protein 3
    K19194 ARID4A, RBP1; AT-rich interactive domain-containing protein 4A
    K19195 ARID4B; AT-rich interactive domain-containing protein 4B
    K25857 ARID5; AT-rich interactive domain-containing protein 5
beta-Scaffold factors with minor groove contacts
  RHR (Rel homology region) Rel/Ankyrin
    K02580 NFKB1; nuclear factor NF-kappa-B p105 subunit
    K04469 NFKB2; nuclear factor of kappa light polypeptide gene enhancer in B-cells 2
    K04735 RELA; transcription factor p65
    K09253 RELB; transcription factor RelB
    K09254 REL; c-Rel proto-oncogene protein
  RHR (Rel homology region) Ankyrin only
    K04734 NFKBIA; NF-kappa-B inhibitor alpha
    K02581 NFKBIB; NF-kappa-B inhibitor beta
    K14214 NFKBID; NF-kappa-B inhibitor delta
    K05872 NFKBIE; NF-kappa-B inhibitor epsilon
    K14242 NFKBIZ; NF-kappa-B inhibitor zeta
    K09256 NFKBIL1; NF-kappa-B inhibitor-like protein 1
    K09257 NFKBIL2; NF-kappa-B inhibitor-like protein 2
    K09258 BCL3; B-cell CLL/lymphoma 3 protein
    K09454 GABPB; GA-binding protein transcription factor, beta
  RHR (Rel homology region) NF-AT
    K04446 NFATC1, NFAT2, NFATC; nuclear factor of activated T-cells, cytoplasmic 1
    K17332 NFATC2, NFAT1, NFATP; nuclear factor of activated T-cells, cytoplasmic 2
    K17333 NFATC3, NFAT4; nuclear factor of activated T-cells, cytoplasmic 3
    K17334 NFATC4, NFAT3; nuclear factor of activated T-cells, cytoplasmic 4
    K17335 NFAT5; nuclear factor of activated T-cells 5
  STAT
    K11220 STAT1; signal transducer and activator of transcription 1
    K11221 STAT2; signal transducer and activator of transcription 2
    K04692 STAT3; signal transducer and activator of transcription 3
    K11222 STAT4; signal transducer and activator of transcription 4
    K11223 STAT5A; signal transducer and activator of transcription 5A
    K11224 STAT5B; signal transducer and activator of transcription 5B
    K11225 STAT6; signal transducer and activator of transcription 6
  p53
    K04451 TP53, P53; tumor protein p53
    K10148 TP73; tumor protein p73
    K10149 TP63; tumor protein p63
  MADS-box regulators of differentiation, MEF-2
    K09260 MEF2A; MADS-box transcription enhancer factor 2A
    K09261 MEF2B; MADS-box transcription enhancer factor 2B
    K04454 MEF2C; MADS-box transcription enhancer factor 2C
    K09262 MEF2D; MADS-box transcription enhancer factor 2D
  MADS-box regulators of differentiation, Homeotic genes
    K09264 MADS; MADS-box transcription factor, plant
  MADS-box regulators of differentiation, Yeast regulators
    K12412 MCM1; pheromone receptor transcription factor
    K19808 ARG80, ARGR1; arginine metabolism regulation protein I
    K09265 RLM1; transcription factor RLM1
    K19807 SMP1; transcription factor SMP1
  MADS-box responders to external signals
    K04378 SRF; serum response factor
    K27808 FLC; MADS-box protein FLC/MAF
  SAND domain-containing proteins
    K15413 SP100; nuclear body protein Sp100
    K24503 SP110; nuclear body protein Sp110
    K24504 SP140; nuclear body protein Sp140
    K10603 AIRE; autoimmune regulator
    K23041 DEAF1; deformed epidermal autoregulatory factor 1
    K24505 GMEB; glucocorticoid modulatory element-binding protein
  TATA-binding proteins
    K03120 TBP, tbp; transcription initiation factor TFIID TATA-box-binding protein
  HMG SOX
    K09266 SRY; sex-determining region Y protein (SOX group A)
    K09267 SOX1S; transcription factor SOX1/3/14/21 (SOX group B)
    K16796 SOX2; transcription factor SOX2 (SOX group B)
    K23581 SOX4; transcription factor SOX4 (SOX group C)
    K09268 SOX11_12; transcription factor SOX11/12 (SOX group C)
    K09269 SOX5_6_13; transcription factor SOX5/6/13 (SOX group D)
    K09270 SOX7S; transcription factor SOX7/8/10/18 (SOX group E/F)
    K18435 SOX9; transcription factor SOX9 (SOX group E)
    K04495 SOX17; transcription factor SOX17 (SOX group F)
    K09271 SOX15_30; transcription factor SOX15/30
    K20225 CIC; capicua transcriptional repressor
    K21643 BBX, HBP2; HMG box transcription factor BBX
    K21644 HBP1; HMG box transcription factor 1
  HMG TCF-1
    K04492 LEF1; lymphoid enhancer-binding factor 1
    K02620 TCF7, TCF-1; transcription factor 7
    K04490 TCF7L1; transcription factor 7-like 1
    K04491 TCF7L2; transcription factor 7-like 2
  HMG TOX
    K28489 TOX; thymocyte selection-associated high mobility group box protein
    K11651 SMARCE1; SWI/SNF-related matrix-associated actin-dependent regulator of chromatin subfamily E member 1
    K24660 HMG20A; high mobility group protein 20A
    K24650 HMG20B; SWI/SNF-related matrix-associated actin-dependent regulator of chromatin subfamily E member 1-related
  HMG2-related
    K09272 SSRP1, POB3; FACT complex subunit SSRP1/POB3
  UBF
    K09273 UBTF; upstream-binding transcription factor
  Other HMG box factors
    K22483 HMO1; transcriptional regulator HMO1
    K22496 RFG1, ROX1; repressor RFG1/ROX1
    K09274 K09274; HMG box factor, other
  Heteromeric CCAAT factors
    K08064 NFYA, HAP2; nuclear transcription factor Y, alpha
    K08065 NFYB, HAP3; nuclear transcription Y subunit beta
    K08066 NFYC, HAP5; nuclear transcription factor Y, gamma
  Grainyhead
    K09275 TFCP2; transcription factor CP2 and related proteins
  Cold-shock domain factors, DbpA-like
    K06099 CSDA, ZONAB; cold shock domain protein A
  Cold-shock domain factors, YB-1/DbpB-like
    K09276 YBX1, NSEP1; Y-box-binding protein 1
  Cold-shock domain factors, FRG Y2-like
    K09277 YBX2; Y-box-binding protein 2
  Runt
    K08367 RUNX1, AML1; runt-related transcription factor 1
    K09278 RUNX2, AML3; runt-related transcription factor 2
    K09279 RUNX3, AML2; runt-related transcription factor 3
    K20213 RUN; RUNX transcription factor Runt
    K20214 LZ; RUNX transcription factor Lozenge
    K09280 RUNXA_B; runt-related transcription factor
  MYRF
    K24768 MYRF; myelin regulatory factor [EC:3.4.-.-]
    K12769 NDT80; meiosis-specific transcription factor NDT80
Other transcription factors
  HMGI(Y)
    K09282 HMGA1; high mobility group AT-hook protein 1
    K09283 HMGA2; high mobility group AT-hook protein 2
  NUPR
    K15626 NUPR1, COM1; nuclear protein 1
    K25793 NUPR2, NUPR1L; nuclear protein 2
  Pocket domain Rb
    K06618 RB1; retinoblastoma-associated protein
    K04681 RBL1; retinoblastoma-like protein 1
    K16332 RBL2; retinoblastoma-like protein 2
  Pocket domain CBP
    K04498 EP300, CREBBP, KAT3; E1A/CREB-binding protein [EC:2.3.1.48]
  T-box
    K10172 BRA, T; brachyury protein
    K10173 EOMES, TBR2; eomesodermin protein
    K10174 TBR1; T-box brain protein 1
    K10175 TBX1; T-box protein 1
    K10176 TBX2; T-box protein 2
    K10177 TBX3; T-box protein 3
    K10178 TBX4; T-box protein 4
    K10179 TBX5, HOS; T-box protein 5
    K10180 TBX6; T-box protein 6
    K10181 TBX10, TBX7; T-box protein 10
    K10182 TBX15, TBX14; T-box protein 15
    K10183 TBX18; T-box protein 18
    K10184 TBX19; T-box protein 19
    K10185 TBX20; T-box protein 20
    K10166 TBX21; T-box protein 21
    K10186 TBX22; T-box protein 22
  DMRT
    K19488 DMRT1; doublesex- and mab-3-related transcription factor 1
    K19489 DMRT2; doublesex- and mab-3-related transcription factor 2
    K19490 DMRT3; doublesex- and mab-3-related transcription factor 3
    K19491 DMRT4_5, DMRTA; doublesex- and mab-3-related transcription factor 4/5
    K19492 DMRT6, DMRTB; doublesex- and mab-3-related transcription factor 6
    K19493 DMRT7, DMRTC2; doublesex- and mab-3-related transcription factor 7
    K19494 DMRT8, DMRTC1; doublesex- and mab-3-related transcription factor 8
  LRRFIP
    K26434 LRRFIP; leucine-rich repeat flightless-interacting protein
  TCP
    K16221 TCP21, CHE; transcription factor TCP21 (protein CCA1 HIKING EXPEDITION)
  AP2/ERF
    K09284 AP2; AP2-like factor, euAP2 lineage
    K09285 OVM, ANT; AP2-like factor, ANT lineage
    K09287 RAV; RAV-like factor
    K09286 EREBP; EREBP-like factor
    K14516 ERF1; ethylene-responsive transcription factor 1
    K14517 ERF2; ethylene-responsive transcription factor 2
    K14507 ORCA2_3; AP2-domain DNA-binding protein ORCA2/3
    K13432 PTI4; pathogenesis-related genes transcriptional activator PTI4
    K13433 PTI5; pathogenesis-related genes transcriptional activator PTI5
    K13434 PTI6; pathogenesis-related genes transcriptional activator PTI6
  WRKY
    K18834 WRKY1; WRKY transcription factor 1
    K18835 WRKY2; WRKY transcription factor 2
    K13425 WRKY22; WRKY transcription factor 22
    K13423 WRKY25; WRKY transcription factor 25
    K13426 WRKY29; WRKY transcription factor 29
    K13424 WRKY33; WRKY transcription factor 33
    K28579 WRKY_I; WRKY transcription factor group I
    K28580 WRKY_IIa_b; WRKY transcription factor group IIa/b
    K28581 WRKY_IIc; WRKY transcription factor group IIc
    K28582 WRKY_IId; WRKY transcription factor group IId
    K28583 WRKY_IIe; WRKY transcription factor group IIe
    K28584 WRKY_III; WRKY transcription factor group III
  LOB
    K13944 LBD16; LOB domain-containing protein 16
    K21994 LBD18; LOB domain-containing protein 18
    K13945 LBD29; LOB domain-containing protein 29
  GRAS
    K14494 DELLA; DELLA protein
    K27742 SCR; protein SCARECROW
    K27743 SHR; protein SHORT-ROOT
    K27744 NSP1; protein nodulation signaling pathway 1
    K27745 NSP2; protein nodulation signaling pathway 2
    K27746 LAS, SCL18; protein lateral suppressor
    K27747 HAM; protein hairy meristem
    K27748 PAT; scarecrow-like transcription factor PAT
    K27749 DLT; protein DWARF and LOW-TILLERING
    K27750 RAM1; GRAS family protein RAM1
    K27752 RAD1; GRAS family protein RAD1
    K27753 LISCL; GRAS family protein LISCL
  NAC
    K28546 K28546, NAC1; NAC domain-containing protein
    K28547 K28547, NAC2, NAC13; NAC domain-containing protein
    K28548 K28548, VND, BRN, NST; NAC domain-containing protein
    K28549 K28549, NTL8; NAC domain-containing protein
    K28550 K28550, CUC, NAM; NAC domain-containing protein
    K28551 K28551, SENU5; NAC domain-containing protein
    K28552 SNAC-A, ATAF; NAC domain-containing protein
    K28553 SNAC-B, NAP; NAC domain-containing protein
    K28554 K28554, TIP; NAC domain-containing protein
    K28555 K28555, FEZ, LOV1; NAC domain-containing protein
    K28558 K28558, SOG1; NAC domain-containing protein
    K28557 K28557; NAC domain-containing protein
    K28559 K28559; NAC domain-containing protein
  Copper-fist proteins fungal regulators
    K09281 K09281; copper-fist transcription factor
  Others
    K21404 AKNA; AT-hook-containing transcription factor
    K21595 CARF; calcium-responsive transcription factor
    K21596 CAMTA; calmodulin-binding transcription activator
    K21598 GCM; chorion-specific transcription factor GCM
    K21599 CIART, CHRONO, GM129; circadian-associated transcriptional repressor
    K22145 TMEM18; transmembrane protein 18
    K22543 MN1; transcriptional activator MN1
    K22758 CHCHD2; coiled-coil-helix-coiled-coil-helix domain-containing protein 2
    K06053 RBPSUH, RBPJK; recombining binding protein suppressor of hairless
    K23804 GON4L; GON-4-like protein
    K21772 PURA; transcriptional activator protein Pur-alpha
    K21799 PURB; transcriptional activator protein Pur-beta
    K24992 MYEF2; myelin expression factor 2
    K23408 CDCA7, CDCA7L, JPO1; cell division cycle-associated protein 7
    K26458 NKRF; NF-kappa-B-repressing factor
    K27865 BEND3; BEN domain-containing protein 3
    K27354 BEND5; BEN domain-containing protein 5
    K28083 ECD; protein ecdysoneless
    K28157 DACH; dachshund
    K28201 IER2; immediate early response gene 2
    K28200 IER5; immediate early response gene 5
    K28951 NPAT; protein NPAT
    K14514 EIN3; ethylene-insensitive protein 3
    K11215 STE12; transcription factor STE12
    K12413 WHI5; G1-specific transcriptional repressor WHI5
    K12764 IME1; meiosis-inducing protein 1
    K12779 SUM1; suppressor of MAR1-1 protein
    K19815 HOT1; high-osmolarity-induced transcription protein 1
    K19816 MSS11; transcription activator MSS11
    K21631 GTI1, PAC2, WOR1; Gti1/Pac2 family transcription factor
    K12763 EFG1, SOK2; enhanced filamentous growth protein 1

[Prokaryotic type]
Helix-turn-helix
  AraC family
    K02099 araC; AraC family transcriptional regulator, arabinose operon regulatory protein
    K02508 hpaA; AraC family transcriptional regulator, 4-hydroxyphenylacetate 3-monooxygenase operon regulatory protein
    K02854 rhaR; AraC family transcriptional regulator, L-rhamnose operon transcriptional activator RhaR
    K02855 rhaS; AraC family transcriptional regulator, L-rhamnose operon regulatory protein RhaS
    K03490 chbR, celD; AraC family transcriptional regulator, dual regulator of chb operon
    K03755 adiY; AraC family transcriptional regulator, transcriptional activator of adiA
    K04033 eutR; AraC family transcriptional regulator, ethanolamine operon transcriptional activator
    K05372 ybtA; AraC family transcriptional regulator
    K06599 chpD; AraC family transcriptional regulator, chemosensory pili system protein ChpD
    K07780 appY; AraC family transcriptional regulator, transcriptional regulator required for anaerobic and stationary phase induction of genes
    K10923 tcpN, toxT; AraC family transcriptional regulator, TCP pilus virulence regulatory protein
    K11920 envY; AraC family transcriptional regulator
    K12243 pchR; AraC family transcriptional regulator, transcriptional activator of the genes for pyochelin and ferripyochelin receptors
    K13631 soxS; AraC family transcriptional regulator, mar-sox-rob regulon activator
    K13632 marA; AraC family transcriptional regulator, mar-sox-rob regulon activator
    K05804 rob; AraC family transcriptional regulator, mar-sox-rob regulon activator
    K18325 ramA; AraC family of transcriptional regulator, multidrug resistance transcriptional activator
    K14063 feaR; AraC family transcriptional regulator, positive regulator of tynA and feaB
    K18954 pobR; AraC family transcriptional regulator, transcriptional activator of pobA
    K18991 mtrA; AraC family transcriptional regulator, activator of mtrCDE
    K19056 tetD; AraC family transcriptional regulator, transposon Tn10 TetD protein
    K20968 exsA; AraC family transcriptional regulator, exoenzyme S synthesis regulatory protein ExsA
    K21746 rclR; AraC family transcriptional regulator, reactive chlorine species (RCS)-specific activator of rcl operon
    K21747 alkR; AraC family transcriptional regulator, alkane utilization regulator
    K21906 gadW; AraC family transcriptional regulator, glutamate-dependent acid resistance regulator
    K21905 gadX; AraC family transcriptional regulator, glutamate-dependent acid resistance regulator
    K23237 melR; AraC family transcriptional regulator, melibiose operon regulatory protein
    K25495 nimR; AraC family transcriptional regulator, regulator of nimT
    K28158 virS; AraC family transcriptional regulator, mymA operon recgulator
    K19693 tfoS; AraC family transcriptional regulator, chitin signaling transcriptional activator
    K21701 btr; AraC family transcriptional regulator, transcriptional activator for feuABC-ybbA operon
    K27259 pocR; AraC family transcriptional regulator, pdu and cob operon regulator
    K13652 K13652; AraC family transcriptional regulator
    K13653 K13653; AraC family transcriptional regulator
    K07506 K07506; AraC family transcriptional regulator
    K10778 ada; AraC family transcriptional regulator, regulatory protein of adaptative response / methylated-DNA-[protein]-cysteine methyltransferase [EC:2.1.1.63]
    K13529 ada-alkA; AraC family transcriptional regulator, regulatory protein of adaptative response / DNA-3-methyladenine glycosylase II [EC:3.2.2.21]
    K13530 adaA; AraC family transcriptional regulator, regulatory protein of adaptative response / methylphosphotriester-DNA alkyltransferase methyltransferase [EC:2.1.1.-]
    K13633 ftrA; AraC family transcriptional regulator, transcriptional activator FtrA
    K17736 cdhR; AraC family transcriptional regulator, carnitine catabolism transcriptional activator
    K21825 argR; AraC family transcriptional regulator, L-arginine-responsive activator
    K21826 gbdR; AraC family transcriptional regulator, glycine betaine-responsive activator
  LysR family
    K03566 gcvA; LysR family transcriptional regulator, glycine cleavage system transcriptional activator
    K02521 ilvY; LysR family transcriptional regulator, positive regulator for ilvC
    K02623 pcaQ; LysR family transcriptional regulator, pca operon transcriptional activator
    K03576 metR; LysR family transcriptional regulator, regulator for metE and metH
    K03717 nhaR; LysR family transcriptional regulator, transcriptional activator of nhaA
    K04761 oxyR; LysR family transcriptional regulator, hydrogen peroxide-inducible genes activator
    K05596 argP, iciA; LysR family transcriptional regulator, arginine and lysine transport system/DNA replication regulator
    K05798 leuO; LysR family transcriptional regulator, transcriptional activator for leuABCD operon
    K05817 hcaR; LysR family transcriptional regulator, hca operon transcriptional activator
    K07592 tdcA; LysR family transcriptional regulator, tdc operon transcriptional activator
    K09681 gltC; LysR family transcriptional regulator, transcription activator of glutamate synthase operon
    K10918 aphB; LysR family transcriptional regulator, transcriptional activator AphB
    K10972 allS; LysR family transcriptional regulator, transcriptional activator of the allD operon
    K11921 cynR; LysR family transcriptional regulator, cyn operon transcriptional activator
    K13634 cysB; LysR family transcriptional regulator, cys regulon transcriptional activator
    K13635 cbl; LysR family transcriptional regulator, cys regulon transcriptional activator
    K13636 dsdC; LysR family transcriptional regulator, D-serine deaminase activator
    K13794 tcuR; LysR family transcriptional regulator, regulatory protein for tcuABC
    K13928 mdcR; LysR family transcriptional regulator, malonate utilization transcriptional regulator
    K14057 abgR; LysR family transcriptional regulator, regulator of abg operon
    K14657 nodD; LysR family transcriptional regulator, nod-box dependent transcriptional activator
    K25882 syrM; LysR family transcriptional regulator, transcriptional activator of nodD3 and syrA
    K16135 dmlR; LysR family transcriptional regulator, transcriptional activator for dmlA
    K17737 dhcR; LysR family transcriptional regulator, carnitine catabolism transcriptional activator
    K16516 galR; LysR family transcriptional regulator, regulator for genes of the gallate degradation pathway
    K17850 ampR; LysR family transcriptional regulator, regulator of gene expression of beta-lactamase
    K18297 mexT; LysR family transcriptional regulator, mexEF-oprN operon transcriptional activator
    K18900 bpeT; LysR family transcriptional regulator, regulator for bpeEF and oprC
    K18927 lldR; LysR family transcriptional regulator, L-lactate utilization regulator
    K19242 citR; LysR family transcriptional regulator, repressor for citA
    K19338 nac; LysR family transcriptional regulator, nitrogen assimilation regulatory protein
    K19555 spvR; LysR family transcriptional regulator, spv operon transcriptional activator
    K19618 fitG; LysR family transcriptional regulator, activator of insecticidal toxin
    K19624 phcA; LysR family transcriptional regulator, virulence genes transcriptional regulator
    K19735 mvfR, pqsR; LysR family transcriptional regulator, quorum-sensing system regulator MvfR
    K21645 hypT, qseD; LysR family transcriptional regulator, hypochlorite-specific transcription factor HypT
    K21698 aaeR; LysR family transcriptional regulator, transcriptional activator for aaeXAB operon
    K21699 bauR; LysR family transcriptional regulator, transcriptional activator for bauABCD operon
    K21703 cbbR, cmpR, ndhR; LysR family transcriptional regulator, low CO2-responsive transcriptional regulator
    K21711 pycR; LysR family transcriptional regulator, putative pyruvate carboxylase regulator
    K21742 ttdR; LysR family transcriptional regulator, transcriptional activator for ttdABT operon
    K21755 bsdA; LysR family transcriptional regulator, salicylic acid-responsive activator of bsdBCD
    K21756 catM; LysR family transcriptional regulator, cis,cis-muconate-responsive activator of cat and ben genes
    K21757 benM; LysR family transcriptional regulator, benzoate and cis,cis-muconate-responsive activator of ben and cat genes
    K21900 cysL; LysR family transcriptional regulator, transcriptional activator of the cysJI operon
    K21959 ftsR; LysR family transcriptional regulator, cell division regulator
    K22711 pltR; LysR family transcriptional regulator, pyoluteorin biosynthesis regulator
    K23773 hdfR; LysR family transcriptional regulator, flagellar master operon regulator
    K24082 pgrR; LysR family transcriptional regulator, regulator of peptidoglycan recycling
    K26290 palR; LysR family transcriptional regulator, regulator of pal gene cluster
    K27042 trpI; LysR family transcriptional regulator, trpBA operon transcriptional activator
    K21960 ytlI; LysR family transcriptional regulator, regulator of the ytmI operon
  DeoR family
    K11534 deoR; DeoR family transcriptional regulator, deoxyribose operon repressor
    K02444 glpR; DeoR family transcriptional regulator, glycerol-3-phosphate regulon repressor
    K02530 lacR; DeoR family transcriptional regulator, lactose phosphotransferase system repressor
    K02436 gatR; DeoR family transcriptional regulator, galactitol utilization operon repressor
    K02081 agaR; DeoR family transcriptional regulator, aga operon transcriptional repressor
    K02430 fucR; DeoR family transcriptional regulator, L-fucose operon activator
    K03436 fruR2, fruR; DeoR family transcriptional regulator, fructose operon transcriptional repressor
    K02468 srlR, gutR; DeoR family transcriptional regulator, glucitol operon repressor
    K03477 ulaR; DeoR family transcriptional regulator, ulaG and ulaABCDEF operon transcriptional repressor
    K06283 spoIIID; putative DeoR family transcriptional regulator, stage III sporulation protein D
    K06608 iolR; DeoR family transcriptional regulator, myo-inositol catabolism operon repressor
    K20271 accR; DeoR family transcriptional regulator, repressor of opine catabolism and conjugal transfer
    K22103 glcR; DeoR family transcriptional regulator, carbon catabolite repression regulator
    K23774 ccpN; DeoR family transcriptional regulator, catabolite repression regulator
    K27243 csqR; DeoR family transcriptional regulator, sulfoquinovose operon repressor
    K21601 ycnK; DeoR family transcriptional regulator, copper-sensing transcriptional repressor
    K09012 sufR; DeoR family transcriptional regulator, suf operon transcriptional repressor
  LacI family
    K27069 lacI; LacI family transcriptional regulator, lactose operon repressor
    K02529 galR; LacI family transcriptional regulator, galactose operon repressor
    K02525 kdgR; LacI family transcriptional regulator, kdg operon repressor
    K05499 cytR; LacI family transcriptional regulator, repressor for deo operon, udp, cdd, tsx, nupC, and nupG
    K03435 fruR1, fruR; LacI family transcriptional regulator, fructose operon transcriptional repressor
    K03484 scrR; LacI family transcriptional regulator, sucrose operon repressor
    K03485 treR; LacI family transcriptional regulator, trehalose operon repressor
    K03487 ascG; LacI family transcriptional regulator, asc operon repressor
    K03604 purR; LacI family transcriptional regulator, purine nucleotide synthesis repressor
    K06145 gntR; LacI family transcriptional regulator, gluconate utilization system Gnt-I transcriptional repressor
